Reaction catalysed:
- 2-amino-2-deoxy-D-gluconate(out) + N(pros)-phospho-L-histidyl-[protein] = 2-amino-2-deoxy-D-gluconate 6-phosphate(in) + L-histidyl-[protein]
Rhea reactions: 2-amino-2-deoxy-D-gluconate(out) + N(pros)-phospho-L-histidyl-[protein] = 2-amino-2-deoxy-D-gluconate 6-phosphate(in) + L-histidyl-[protein] (RHEA:49256)

This is EC 2.7.1.203, protein-N(pi)-phosphohistidine--D-glucosaminate phosphotransferase.
Other names: 2-amino-2-deoxy-D-gluconate PTS permease
Class: Transferases (EC 2.-.-.-) > Transferring phosphorus-containing groups (EC 2.7.-.-) > Phosphotransferases with an alcohol group as acceptor (EC 2.7.1.-)
Comments:
- This enzyme is a component (known as enzyme II) of a phosphoenolpyruvate (PEP)-dependent, sugar transporting phosphotransferase system (PTS).
- The system, which is found only in prokaryotes, simultaneously transports its substrate from the periplasm or extracellular space into the cytoplasm and phosphorylates it.
- The phosphate donor, which is shared among the different systems, is a phospho-carrier protein of low molecular mass that has been phosphorylated by EC 2.7.3.9.
- Enzyme II, on the other hand, is specific for a particular substrate, although in some cases alternative substrates can be transported with lower efficiency.
- The reaction involves a successive transfer of the phosphate group to several amino acids within the enzyme before the final transfer to the substrate.
- Formerly EC 2.7.1.69.
